CGGBP1 (CGG triplet repeat binding protein 1)
Homo sapiens, CollecTRI2

Regulator class: DNA-binding transcription factor
Content: signed links from curated resources and from text mining of abstracts (ExTRI2); counts in brackets are statements of an increase or a decrease

Repressed targets (3):
- CDKN1A (cyclin dependent kinase inhibitor 1A): ExTRI2; PMID 21733196
- FMR1 (fragile X messenger ribonucleoprotein 1): ExTRI2, GOA, IntAct; PMID 10692448, 26306647, 21733196
- GAS1 (growth arrest specific 1): ExTRI2; PMID 21733196

Targets with no sign in the literature, given a positive sign by the database's default rules (3):
- NFIX (nuclear factor I X): ExTRI2; PMID 19337383
- HSF1 (heat shock transcription factor 1): ExTRI2; PMID 19337383
- CTCF (CCCTC-binding factor): ExTRI2; PMID 32727353
